Reaction: S-Adenosyl-L-methionine + 2,7,4'-Trihydroxyisoflavanone <-> S-Adenosyl-L-homocysteine + 2,7-Dihydroxy-4'-methoxyisoflavanone (SABIO-RK)
Pathways: Isoflavonoid biosynthesis
KEGG Reaction: R07722
MetaNetX Reaction: MNXR141308
Rhea Reaction: 31371
MetaCyc Reaction: RXN-3624

Glycyrrhiza echinata: 2,7,4'-trihydroxyisoflavanone 4'-O-methyltransferase (EC 2.1.1.212), HI4'OMT (Q84KK6). Source: Catalytic specificity of pea O-methyltransferases suggests gene duplication for (+)-pisatin biosynthesis (PMID 17067644).
  - 2,7,4'-Trihydroxyisoflavanone + S-Adenosyl-L-methionine => 2,7-Dihydroxy-4'-methoxyisoflavanone + S-Adenosyl-L-homocysteine; rate law Michaelis-Menten; recombinant; pH 7.5, 30 °C; Vmax/Km(2,7,4'-Trihydroxyisoflavanone) 6.6 katal M^-1 g^-1, concentration(2,7,4'-Trihydroxyisoflavanone) 1e-06 to 0.0001 M, concentration(unknown compound) 0.000175 mg/ml, Km(2,7,4'-Trihydroxyisoflavanone) 3e-06 M, concentration(S-Adenosyl-L-methionine) 0.00015 M, Vmax 2e-05 katal g^-1
Medicago truncatula: 2,7,4'-trihydroxyisoflavanone 4'-O-methyltransferase (EC 2.1.1.212), HI4'OMT (Q29U70). Source: Structural basis for dual functionality of isoflavonoid O-methyltransferases in the evolution of plant defense responses (PMID 17172354).
  - 2,7,4'-Trihydroxyisoflavanone + S-Adenosyl-L-methionine => 2,7-Dihydroxy-4'-methoxyisoflavanone + S-Adenosyl-L-homocysteine; rate law Michaelis-Menten; recombinant; 30 °C; concentration(S-Adenosyl-L-methionine) 6.25e-06 to 0.0004 M, Vmax 3.983e-07 ± 5e-08 mol s^-1 g^-1, Km(S-Adenosyl-L-methionine) 9.98e-05 ± 3.24e-05 M, concentration(2,7,4'-Trihydroxyisoflavanone) 0.0002 M, concentration(unknown compound) 2e-05 g
  - 2,7,4'-Trihydroxyisoflavanone + S-Adenosyl-L-methionine => S-Adenosyl-L-homocysteine + 2,7-Dihydroxy-4'-methoxyisoflavanone; rate law Michaelis-Menten; recombinant; 30 °C; kcat/Km(2,7,4'-Trihydroxyisoflavanone) 334 ± 99 M^-1 s^-1, concentration(unknown compound) 0.1667 mg/ml, Km(2,7,4'-Trihydroxyisoflavanone) 7.33e-05 ± 2.02e-05 M, concentration(S-Adenosyl-L-methionine) 0.0003125 M, concentration(2,7,4'-Trihydroxyisoflavanone) 1.25e-06 to 0.00025 M, Vmax 5.983e-07 ± 6.667e-08 mol s^-1 g^-1
Pisum sativum: 2,7,4'-trihydroxyisoflavanone 4'-O-methyltransferase (EC 2.1.1.212), HMM1 (O24305). Source: Catalytic specificity of pea O-methyltransferases suggests gene duplication for (+)-pisatin biosynthesis (PMID 17067644).
  - S-Adenosyl-L-methionine + 2,7,4'-Trihydroxyisoflavanone => 2,7-Dihydroxy-4'-methoxyisoflavanone + S-Adenosyl-L-homocysteine; rate law Michaelis-Menten; recombinant; pH 7.5, 30 °C; Vmax 1.8e-06 katal g^-1, concentration(2,7,4'-Trihydroxyisoflavanone) 1e-06 to 0.0001 M, Vmax/Km(2,7,4'-Trihydroxyisoflavanone) 0.6 katal M^-1 g^-1, Km(2,7,4'-Trihydroxyisoflavanone) 3e-06 M, concentration(S-Adenosyl-L-methionine) 0.00015 M, concentration(unknown compound) 0.0035 mg/ml
Pisum sativum: 2,7,4'-trihydroxyisoflavanone 4'-O-methyltransferase (EC 2.1.1.212), HMM2 (P0DH60). Source: Catalytic specificity of pea O-methyltransferases suggests gene duplication for (+)-pisatin biosynthesis (PMID 17067644).
  - 2,7,4'-Trihydroxyisoflavanone + S-Adenosyl-L-methionine => 2,7-Dihydroxy-4'-methoxyisoflavanone + S-Adenosyl-L-homocysteine; rate law Michaelis-Menten; recombinant; pH 7.5, 30 °C; Vmax 3.4e-07 katal g^-1, Km(2,7,4'-Trihydroxyisoflavanone) 2.3e-05 M, concentration(2,7,4'-Trihydroxyisoflavanone) 1e-06 to 0.0001 M, concentration(unknown compound) 0.0175 mg/ml, Vmax/Km(2,7,4'-Trihydroxyisoflavanone) 0.015 katal M^-1 g^-1, concentration(S-Adenosyl-L-methionine) 0.00015 M